Ganglioside SM1a(d20:1(4E))
===========================

SwissLipids class SLM:000758374.
Synonyms: beta-D-galactosyl-(1->3)-N-acetyl-beta-D-galactosaminyl-(1->4)-(SO3)-3-beta-D-galactosyl-(1->4)-beta-D-glucosyl-(1<->1')-ceramide(d20:1(4E))(1-)
Parent class: beta-D-galactosyl-(1->3)-N-acetyl-beta-D-galactosaminyl-(1->4)-(SO3)-3-beta-D-galactosyl-(1->4)-beta-D-glucosyl-(11')-ceramide(1-)
Formula: C47H82N2O26SR
SMILES: O[C@H]1[C@H](O[C@@H](O[C@@H]2[C@H]([C@H](O[C@@H]3[C@H](OS(=O)(=O)[O-])[C@H]([C@H](O[C@@H]4[C@H](O[C@@H](OC[C@@H]([C@@H](/C=C/CCCCCCCCCCCCCCC)O)NC(=O)*)[C@@H]([C@H]4O)O)CO)O[C@@H]3CO)O)O[C@H](CO)[C@@H]2O)NC(C)=O)[C@@H]([C@H]1O)O)CO
ChEBI: CHEBI:142158
Lipid structures in the class: 85